PHACTR1
Organism: Homo sapiens
Identifier: Q9C0D0
Protein name: Phosphatase and actin regulator 1

Regulation collected from pathway and interaction resources:
AR (Androgen receptor) regulates transcription of PHACTR1 [HTRIdb; PMID 20610535]

Intercellular roles and location: intracellular